iECDH10B_1368: Tryptophan metabolism
Organism: Escherichia coli str. K-12 substr. DH10B
1 reaction and 1 gene.

reaction | equation | compartment | EC | gene rule | PMID
Tryptophan transaminase | 2-Oxoglutarate + L-Tryptophan <=> L-Glutamate + Indolepyruvate C11H8NO3 | cytosol | 2.6.1.27 | tyrB | -